Possible Homo sapiens genes, matched automatically to the figure's text: TNF, FAS, CD14, GRB2, TRADD, GAL, TRAF6, TRAF2, DAXX, TAB2, APP, APMAP, F2, MIP, MAX

Caption: Targets of baicalin (annotated with green color) in the pathway “MAPK signaling pathway − Homo sapiens (human).” KEGG pathway ID: hsa04010. KEGG copyright permission ID: 210346.
Paper: Study of Baicalin toward COVID-19 Treatment: In silico Target Analysis and in vitro Inhibitory Effects on SARS-CoV-2 Proteases. Chingju Lin, et al. Biomed Hub. 2021 Sep-Dec;6(3):122-137. PMC8647113, F10
Pathway figure: Study of Baicalin toward COVID-19 Treatment: In silico Target Analysis and in vitro Inhibitory Effects on SARS-CoV-2 Proteases
